xanthurenic acid
Mus musculus, Comparative Toxicogenomics Database, MeSH C028330

Effects on cell and tissue processes:
- [Nicotine results in increased abundance of xanthurenic acid] which results in increased modulation by symbiont of host process, in Feces (PMID 29035044)
